MNXR201558: reaction in the MetaNetX namespace

Reaction: 2 Na(+) [side 1] + hypotaurine [side 1] + chloride [side 1] = 2 Na(+) [side 2] + hypotaurine [side 2] + chloride [side 2]
Mass and charge balanced. Transport between compartments.
Compounds:
- Na(+) (MNXM27; chebi:29101), Na, charge 1, SMILES [Na+]
- hypotaurine (MNXM726; chebi:57853), C2H7NO2S, charge 0, SMILES [NH3+]CCS(=O)[O-]
- chloride (MNXM735978; chebi:17996), Cl, charge -1, SMILES [Cl-]

The same reaction in each source database:
- Rhea 71243: hypotaurine(out) + chloride(out) + 2 Na(+)(out) = hypotaurine(in) + chloride(in) + 2 Na(+)(in)
